Candidate Homo sapiens genes, from OCR of the figure and alias matching: GRB2, RHEB, PTEN, PDK1, TSC2, TSC1
Candidate Mus musculus genes, from OCR of the figure and alias matching: ras, Grb2, Rheb, Pten, Pdk1, Tsc2, Tsc1

Caption: Schematic figure of the PI2K/Akt pathway. Following RTKs binding to the growth factors, the PI3K signaling pathway is activated. Akt: protein kinase B; GRB2: growth factor receptor-bound protein 2; PDK1: phosphoinositide-dependent kinase-1; PTEN: phosphatase and tensin homologue.
Paper: An Insight on Novel Molecular Pathways in Metastatic Prostate Cancer: A Focus on DDR, MSI and AKT. Veronica Mollica, et al. Int J Mol Sci. 2021 Dec;22(24):13519. PMC8708596, F4
Pathway figure: An Insight on Novel Molecular Pathways in Metastatic Prostate Cancer: A Focus on DDR, MSI and AKT
